DCAF17: pathway-derived functional interactions
Reactome functional interaction network. Organism: Homo sapiens.

DCAF17 is acted on by [catalysis] COPS2, COPS3, COPS4, COPS5, COPS6, COPS7A, COPS7B, COPS8, GPS1.
DCAF17 is functionally linked, without direction, to [same complex, shared input] CAND1, CCDC22, COMMD1, NEDD8, UBE2M.
DCAF17 is functionally linked, without direction, to [same complex] CUL4A, CUL4B, DDB1, RBX1.